Organism: Homo sapiens
Category: Drug Action

## Compounds and other labels in the diagram
Nafarelin

Pathway: Nafarelin Drug Metabolism Action Pathway (PW144779)